Oasl1 (MGI:MGI:2180849)
Organism: Mus musculus
Type: Gene Ontology causal activity model

Annotated activities:
- Oasl1 has double-stranded RNA binding [PMID 12396720]